One subsystem of iCHOv1, a genome-scale metabolic model of Cricetulus griseus: 65 reactions.

1. Tanslocation of 1-alpha,25-Dihydroxyvitamin D3 to nucleus
   1-alpha,25-Dihydroxyvitamin D3 [cytosol] → 1-alpha,25-Dihydroxyvitamin D3 [nucleus]
   MetaNetX MNXR94713

2. Transport of GABA
   4-Aminobutanoate [cytosol] → 4-Aminobutanoate [nucleus]
   Rhea 35035, 35036; MetaNetX MNXR94993

3. 35cGMP nuclear transport
   3',5'-Cyclic GMP [cytosol] ⇌ 3',5'-Cyclic GMP [nucleus]
   MetaNetX MNXR94849

4. Acetyl CoA transport  nuclear
   Acetyl-CoA [cytosol] ⇌ Acetyl-CoA [nucleus]
   MetaNetX MNXR95223

5. Acetylcholin transport, nuclear trhough pores
   Acetylcholine [nucleus] ⇌ Acetylcholine [cytosol]
   MetaNetX MNXR95267

6. N-acetylneuraminate nuclear import
   N-Acetylneuraminate [cytosol] → N-Acetylneuraminate [nucleus]
   Rhea 28994, 28993; MetaNetX MNXR95292

7. S-Adenosylhomocysteine transport, nucleus
   S-Adenosyl-L-homocysteine [cytosol] ⇌ S-Adenosyl-L-homocysteine [nucleus]
   MetaNetX MNXR95626

8. S-Adenosyl-L-methionine transport, nucleus
   S-Adenosyl-L-methionine [cytosol] ⇌ S-Adenosyl-L-methionine [nucleus]
   MetaNetX MNXR95809

9. ATP diffusion in nucleus
   ATP [cytosol] ⇌ ATP [nucleus]
   MetaNetX MNXR96140

10. Biotin transport, nuclear
   Biotin [cytosol] ⇌ Biotin [nucleus]
   Rhea 28459, 28461; MetaNetX MNXR96333

11. CMP-Sia nuclear export
   CMP-N-acetylneuraminate [nucleus] → CMP-N-acetylneuraminate [cytosol]
   MetaNetX MNXR96802

12. CO2 nuclear transport via diffusion
   CO2 [nucleus] ⇌ CO2 [cytosol]
   MetaNetX MNXR96810

13. Coenzyme A transport  nuclear
   CoA [cytosol] ⇌ CoA [nucleus]
   MetaNetX MNXR96815

14. Biocytin transport, nuclear
   Biocyt c [cytosol] ⇌ Biocyt c [nucleus]
   MetaNetX MNXR96263

15. Choline transport, nuclear through pores
   Choline [cytosol] ⇌ Choline [nucleus]
   Rhea 32753, 32754; MetaNetX MNXR96693

16. CTP diffusion in nucleus
   CTP [cytosol] ⇌ CTP [nucleus]
   MetaNetX MNXR96946

17. DATP diffusion in nucleus
   DATP [cytosol] ⇌ DATP [nucleus]
   MetaNetX MNXR97176

18. Cytidine  transport in nucleus
   Cytidine [cytosol] ⇌ Cytidine [nucleus]
   MetaNetX MNXR97043

19. DCTP diffusion in nucleus
   DCTP [cytosol] ⇌ DCTP [nucleus]
   MetaNetX MNXR97205

20. DGTP diffusion in nucleus
   DGTP [cytosol] ⇌ DGTP [nucleus]
   MetaNetX MNXR97328

21. DIDP nuclear transport
   DIDP; 2'-deoxyinosine-5'-diphosphate(3-) [cytosol] ⇌ DIDP; 2'-deoxyinosine-5'-diphosphate(3-) [nucleus]
   MetaNetX MNXR97458

22. DITP nuclear transport
   DITP(4-) [cytosol] ⇌ DITP(4-) [nucleus]
   MetaNetX MNXR97482

23. DNAD transport, nuclear trhough pore
   Deamino-NAD+ [cytosol] ⇌ Deamino-NAD+ [nucleus]
   MetaNetX MNXR97625

24. DTDP nuclear transport
   DTDP [cytosol] ⇌ DTDP [nucleus]
   MetaNetX MNXR97803

25. DTTP diffusion in nucleus
   DTTP [cytosol] ⇌ DTTP [nucleus]
   MetaNetX MNXR97810

26. DUDP nuclear transport
   DUDP [cytosol] ⇌ DUDP [nucleus]
   MetaNetX MNXR97812

27. DUMP nuclear transport
   DUMP [cytosol] ⇌ DUMP [nucleus]
   MetaNetX MNXR97813

28. Deoxyuridine  transport in nucleus
   Deoxyuridine [cytosol] ⇌ Deoxyuridine [nucleus]
   MetaNetX MNXR97819

29. Formate transport, nuclear
   Formate [cytosol] ⇌ Formate [nucleus]
   Rhea 29681, 29680; MetaNetX MNXR99620

30. GMP nuclear transport
   GMP [cytosol] ⇌ GMP [nucleus]
   MetaNetX MNXR100386

31. Hydrogen peroxide nuclear transport
   Hydrogen peroxide [cytosol] ⇌ Hydrogen peroxide [nucleus]
   MetaNetX MNXR98640

32. H2O transport  nuclear
   H2O [nucleus] ⇌ H2O [cytosol]
   Rhea 29668, 29669; MetaNetX MNXR98641

33. GTP diffusion in nucleus
   GTP [cytosol] ⇌ GTP [nucleus]
   MetaNetX MNXR100462

34. IDP nuclear transport
   IDP [cytosol] ⇌ IDP [nucleus]
   MetaNetX MNXR100809

35. 4-hydroxyretinoic acid transport, Nuclear
   4 hydroxy retinoic acid [cytosol] ⇌ 4 hydroxy retinoic acid [nucleus]
   MetaNetX MNXR100704

36. ITP nuclear transport
   ITP [cytosol] ⇌ ITP [nucleus]
   MetaNetX MNXR100893

37. L-lysine transport, nuclear
   L-Lysine [cytosol] ⇌ L-Lysine [nucleus]
   MetaNetX MNXR101269

38. Inositol 1,3,4,5,6-pentakisphosphate nuclear transport (diffusion)
   1D myo Inositol 1 3 4 5 6 pentakisphosphate [cytosol] ⇌ 1D myo Inositol 1 3 4 5 6 pentakisphosphate [nucleus]
   MetaNetX MNXR101557

39. 1D-myo-Inositol 1,3,4,6-tetrakisphosphate nuclear transport (diffusion)
   1D-myo-Inositol 1,3,4,6-tetrakisphosphate [cytosol] ⇌ 1D-myo-Inositol 1,3,4,6-tetrakisphosphate [nucleus]
   MetaNetX MNXR101559

40. NAD transport  nuclear through pores
   NAD+ [nucleus] ⇌ NAD+ [cytosol]
   MetaNetX MNXR101900

41. Ammonia nuclear transport
   Ammonium [cytosol] ⇌ Ammonium [nucleus]
   Rhea 28749, 28748; MetaNetX MNXR101950

42. NICRNT transport, nuclear trhough pore
   Nicotinate D-ribonucleotide [cytosol] ⇌ Nicotinate D-ribonucleotide [nucleus]
   MetaNetX MNXR101961

43. NMN transport, nuclear trhough pore
   NMN [cytosol] ⇌ NMN [nucleus]
   Rhea 28485, 28483; MetaNetX MNXR101972

44. Inositol 1,4-bisphosphate nuclear transport (diffusion)
   1D-myo-Inositol 1,4-bisphosphate [cytosol] ⇌ 1D-myo-Inositol 1,4-bisphosphate [nucleus]
   MetaNetX MNXR101569

45. Protein trimethyl lysine transport (nucleus to ER)
   Protein N6,N6,N6-trimethyl-L-lysine [nucleus] → Protein N6,N6,N6-trimethyl-L-lysine [endoplasmic reticulum]
   MetaNetX MNXR102039

46. Inositol 1-phosphate nuclear transport (diffusion)
   1D-myo-Inositol 1-phosphate [cytosol] ⇌ 1D-myo-Inositol 1-phosphate [nucleus]
   MetaNetX MNXR101573

47. Superoxide anion transport via diffusion (nucleus)
   Superoxide anion [cytosol] ⇌ Superoxide anion [nucleus]
   MetaNetX MNXR102089

48. O2 transport (diffusion), nucleus
   O2 [cytosol] ⇌ O2 [nucleus]
   MetaNetX MNXR102090

49. Inositol hexakisphosphate nuclear transport  diffusion
   Myo-Inositol hexakisphosphate [cytosol] ⇌ Myo-Inositol hexakisphosphate [nucleus]
   MetaNetX MNXR101585

50. 4-oxo-retinoic acid transport, Nuclear
   4-oxo-retonoic acid [cytosol] ⇌ 4-oxo-retonoic acid [nucleus]
   MetaNetX MNXR102214

51. 13-cis-4-oxo-retinoic acid transport, Nuclear
   13-cis-oxo-retinoic acid [cytosol] ⇌ 13-cis-oxo-retinoic acid [nucleus]
   MetaNetX MNXR102215

52. Phosphatidylinositol 4,5-bisphosphate nuclear transport (diffusion)
   Phosphatidylinositol 4,5-bisphosphate [cytosol] ⇌ Phosphatidylinositol 4,5-bisphosphate [nucleus]
   MetaNetX MNXR102331

53. Phosphatidylinositol 4-phosphate nuclear transport (diffusion)
   1-phosphatidyl-1D-myo-inositol 4-phosphate(3-) [cytosol] ⇌ 1-phosphatidyl-1D-myo-inositol 4-phosphate(3-) [nucleus]
   MetaNetX MNXR102333

54. Phosphatidylinositol nuclear transport (diffusion)
   1-phosphatidyl-1D-myo-inositol(1-) [cytosol] ⇌ 1-phosphatidyl-1D-myo-inositol(1-) [nucleus]
   Rhea 38693, 38691; MetaNetX MNXR102335

55. Phosphatidate transport, nuclear
   Phosphatidate(2-) [cytosol] ⇌ Phosphatidate(2-) [nucleus]
   MetaNetX MNXR102387

56. Peptide (lysine) nuclear transport via diffusion
   Peptidyl-L-lysine [extracellular space] ⇌ Peptidyl-L-lysine [nucleus]
   MetaNetX MNXR102489

57. 5-diphosphatidylinositol pentakisphosphate nuclear transport (diffusion)
   5 Diphosphoinositol pentakisphosphate [cytosol] ⇌ 5 Diphosphoinositol pentakisphosphate [nucleus]
   MetaNetX MNXR103117

58. Diphosphatidylinositol tetrakisphosphate nuclear transport (diffusion)
   Diphosphoinositol tetrakisphosphate [cytosol] ⇌ Diphosphoinositol tetrakisphosphate [nucleus]
   MetaNetX MNXR138716

59. Inorganic triphosphate transport through nuclear pore
   Inorganic triphosphate [cytosol] ⇌ Inorganic triphosphate [nucleus]
   MetaNetX MNXR103133

60. Retinoate transport, nuclear
   Retinoate [cytosol] ⇌ Retinoate [nucleus]
   MetaNetX MNXR103426

61. 13-cis-retinoic acid transport, nuclear
   13-cis-retinoate [cytosol] ⇌ 13-cis-retinoate [nucleus]
   MetaNetX MNXR103427

62. Phosphate transport, nuclear
   Phosphate [nucleus] ⇌ Phosphate [cytosol]
   Rhea 32824, 32826; MetaNetX MNXR102871

63. UTP diffusion in nucleus
   UTP [cytosol] ⇌ UTP [nucleus]
   MetaNetX MNXR105176

64. Uridine  transport in nucleus
   Uridine [cytosol] ⇌ Uridine [nucleus]
   MetaNetX MNXR105165

65. Transport reaction
   Diphosphate [cytosol] ⇌ Diphosphate [nucleus]
   MetaNetX MNXR103112

Subsystem: TRANSPORT, NUCLEAR